Organism: Mus musculus

Receptors in cell-cell communication lists:
- Edar (Tumor necrosis factor receptor superfamily member EDAR): listed by Baccin 2020, Cain 2020, CellChatDB v2, CellTalkDB, ConnectomeDB2025, NicheNet v1, OmniPath ligrecextra, Skelly 2018, Yuzwa 2016; [this ligand] signalling; secreted signaling; KEGG: mmu04060; inferred from the human pair; stimulation; both ligand; curators' verdict: not expressed; PMID 11023871, 11039935, 11309369, 10484778, 12084975, 17145710, 36765055, 18304980, 11035039
- Eda2r (Tumor necrosis factor receptor superfamily member 27): listed by Baccin 2020, Cain 2020, CellChatDB v2, CellTalkDB, ConnectomeDB2025, NicheNet v1, OmniPath ligrecextra, Skelly 2018; [this ligand] signalling; secreted signaling; KEGG: mmu04060; inferred from the human pair; stimulation; both ligand; curators' verdict: not expressed; PMID 16423472, 11039935, 12270937, 10484778, 12084975
- Il9r (Interleukin-9 receptor): listed by NicheNet v1; predicted

Ligand: Eda
Protein name: Ectodysplasin-A